UPP2
Type: protein
Organism: Homo sapiens
Identifier: O95045
Protein name: Uridine phosphorylase 2

Targets:
- UPP2 up-regulates the quantity of 2'-deoxyuridine (small molecule) by chemical modification. PMID 21855639
- UPP2 up-regulates the quantity of uridine (small molecule) by chemical modification. PMID 21855639
- UPP2 down-regulates the quantity of 2-deoxy-D-ribofuranose 1-phosphate(2-) (small molecule) by chemical modification. PMID 21855639
- UPP2 down-regulates the quantity of alpha-D-ribose 1-phosphate(2-) (small molecule) by chemical modification. PMID 21855639
- UPP2 down-regulates the quantity of uracil (small molecule) by chemical modification. PMID 21855639